# ERF4 regulon

Organism: Arabidopsis thaliana
Source: AGRIS AtRegNet

Targets (6):
- PHV (AT1G30490), Homeobox-leucine zipper family protein / lipid-binding START domain-containing protein: direct, Taylor-Teeples et al. 2014, PMID 25533953
- BGLU46 (AT1G61820), beta glucosidase 46: direct, Taylor-Teeples et al. 2014, PMID 25533953
- VND7 (AT1G71930), vascular related NAC-domain protein 7: direct, Taylor-Teeples et al. 2014, PMID 25533953
- C4H (AT2G30490), cinnamate-4-hydroxylase: direct, Taylor-Teeples et al. 2014, PMID 25533953
- IRX9 (AT2G37090), Nucleotide-diphospho-sugar transferases superfamily protein: direct, Taylor-Teeples et al. 2014, PMID 25533953
- IRX6 (AT5G15630), COBRA-like extracellular glycosyl-phosphatidyl inositol-anchored protein family: direct, Taylor-Teeples et al. 2014, PMID 25533953

Regulator gene: AT3G15210, ethylene responsive element binding factor 4
